Reaction: NAD+ + erythro-2,3-Butanediol <-> NADH + H+ + (S)-Acetoin (SABIO-RK)

Saccharomyces cerevisiae: (R,R)-butanediol dehydrogenase (EC 1.1.1.4).
  NAD+ + erythro-2,3-Butanediol => (S)-Acetoin + NADH + H+; recombinant; pH 8, 25 °C; kcat 766.7 ± 33.33 s^-1, kcat/Km(erythro-2,3-Butanediol) 1.167e+04 ± 1667 M^-1 s^-1, concentration(NAD+) 0.005 M, Km(erythro-2,3-Butanediol) 0.065 ± 0.009 M